Reaction: a 5'-end ribonucleotide-tRNA(His) + GTP + ATP + H2O = a 5'-end phospho-guanosine-ribonucleotide-tRNA(His) + 2 diphosphate + AMP
Not balanced or not checked.

The same reaction in each source database:
- Rhea: a 5'-end ribonucleotide-tRNA(His) + GTP + ATP + H2O = a 5'-end phospho-guanosine-ribonucleotide-tRNA(His) + AMP + 2 diphosphate + H(+)

Names: tRNA(His) guanylyltransferase
EC numbers: 2.7.7.79 (tRNA(His) guanylyltransferase)
Source identifiers: Rhea 54564
MetaNetX MNXR170312
